Estradiol
Tanichthys albonubes, Comparative Toxicogenomics Database, MeSH D004958

Estradiol results in increased expression of mRNA:
- ESR1 (PMID 36311250)

Estradiol results in increased expression of protein:
- ESR1 (PMID 36311250)
